One subsystem of iRhto1108C (BioModels MODEL2408140001), a genome-scale metabolic model of an unnamed organism: 18 reactions and 22 genes.
The model assigns no subsystems; reactions are grouped by the KEGG pathway of their KEGG reaction, so a group may be only a fragment of its pathway.

- acetate + ATP + CoA => acetyl-CoA + AMP + diphosphate in the nucleus. acetyl-CoA synthetase (EC 6.2.1.1), encoded by MACS_rt or ACS2,ACS1.
- acetaldehyde + H+ + NADH => ethanol + NAD in the mitochondrion. alcohol dehydrogenase, (acetaldehyde to ethanol) (EC 1.1.1.1), encoded by ADH4 or rt3939.
- ATP + oxaloacetate => ADP + CO2 + phosphoenolpyruvate in the cytoplasm. phosphoenolpyruvate carboxykinase (EC 4.1.1.49), encoded by PCK1.
- 2-phospho-D-glyceric acid <=> H2O + phosphoenolpyruvate in the cytoplasm. enolase (EC 4.2.1.11), encoded by ENO1.
- ADP + H+ + phosphoenolpyruvate => ATP + pyruvate in the cytoplasm. pyruvate kinase (EC 2.7.1.40), encoded by CDC19.
- dihydroxyacetone phosphate <=> glyceraldehyde 3-phosphate in the cytoplasm. triose-phosphate isomerase (EC 5.3.1.1), encoded by TPI1.
- glyceraldehyde 3-phosphate + NAD + phosphate <=> 1,3-bisphospho-D-glycerate + H+ + NADH in the cytoplasm. glyceraldehyde-3-phosphate dehydrogenase (EC 1.2.1.12), encoded by TDH1 or TDH4_rt.
- 1,3-bisphospho-D-glycerate <=> 2,3-bisphospho-D-glyceric acid + H+ in the cytoplasm. diphosphoglyceromutase (EC 5.4.2.4), encoded by GPM1.
- 1,3-bisphospho-D-glycerate + ADP <=> 3-phosphoglycerate + ATP in the cytoplasm. phosphoglycerate kinase (EC 2.7.2.3), encoded by PGK1.
- 3-phosphoglycerate <=> 2-phospho-D-glyceric acid in the cytoplasm. phosphoglycerate mutase (EC 5.4.2.1), encoded by rt7057 or GPM1.
- alpha-D-Glucose 6-phosphate <=> beta-D-Glucose 6-phosphate in the cytoplasm. glucose-6-phosphate 1-epimerase (EC 5.1.3.15), encoded by rt8255.
- D-glucose <=> beta-D-Glucose in the cytoplasm. D-glucose 1-epimerase (EC 5.1.3.3), encoded by rt0136.
- (S)-lactate + NAD => H+ + NADH + pyruvate in the peroxisome. (S)-Lactate:NAD+ oxidoreductase (EC 1.1.1.27), encoded by rt5258.
- ethanol + NAD => acetaldehyde + H+ + NADH in the cytoplasm. alcohol dehydrogenase (ethanol to acetaldehyde) (EC 1.1.1.1), encoded by ADH2. genes are verified with best hit to SC and localization predicted by DeepLoc, no mitochondrial compartmentalized ADH
- acetaldehyde + H+ + NADH => ethanol + NAD in the cytoplasm. alcohol dehydrogenase, (acetaldehyde to ethanol) (EC 1.1.1.1), encoded by ADH4 or rt3939 or ADH5 or ADH1 or ADH3. PMID 26479039. shutdown acetaldehyde transport to mitochondria to prevent cycling. no ethanol or acetaldehyde secretion observed in vivo (PMID:26479039,27678117,25888986). genes are verified with best hit to SC and localization predicted by DeepLoc, no mitochondrial compartmentalized ADH
- acetaldehyde + H2O + NAD => acetate + 2 H+ + NADH in the cytoplasm. acetaldehyde dehydrogenase (EC 1.2.1.3), encoded by ALD4. cofactor assignment based on protein homology to S cerevisiae
- acetate + ATP + CoA => acetyl-CoA + AMP + diphosphate in the cytoplasm. acetyl-CoA synthetase (EC 6.2.1.1), encoded by MACS_rt or ACS2,ACS1.
- acetaldehyde + H2O + NADP(+) => acetate + 2 H+ + NADPH in the cytoplasm. acetaldehyde dehydrogenase (NADP) (EC 1.2.1.4), encoded by ALD5 or ALD4. cofactor assignment based on protein homology to S cerevisiae

Subsystem: Glycolysis / Gluconeogenesis